Dyrk3: innate immunity interactions
Curated in InnateDB. Organism: Mus musculus.

Dyrk3 physically associates with Nfatc3 (physical association). anti bait coimmunoprecipitation, erythryocyte, bone marrow, PMID 18854306